Metholone
KEGG compound C14605
Also called: Dromostanolone; 17beta-Hydroxy-2alpha-methyl-5alpha-androstan-3-one

Properties:
* Formula: C20H32O2
* Exact mass: 304.2402
* Mol weight: 304.47

Cross-references:
* PubChem: 17395605
* ChEBI: 34838
* J-GLOBAL: J10.681J
